Pathway figure: Working model for the synergistic effects of celecoxib and aspirin on non-small cell lung cancer (NSCLC) cells
Paper: Aspirin potentiates celecoxib-induced growth inhibition and apoptosis in human non-small cell lung cancer by targeting GRP78 activity. Xiangyu Zhang, et al. Ther Adv Med Oncol. 2020;12:1758835920947976. PMC7502795, F9
Automatic matches of the figure's words to Mus musculus gene names (unchecked): ras, Ccnd1, Myc, Skp2

Caption: A working model for the synergistic effects of celecoxib and aspirin on non-small cell lung cancer (NSCLC) cells. In NSCLC cells, the combination of aspirin and celecoxib affects apoptosis through the mitochondrial apoptotic pathway. Down-regulation of Bcl-xl and Bcl-2, while up-regulating Bax, causes an increase in the ratio of Bax:Bcl-2 to induce the depolarization of the mitochondrial membrane with the release of cytochrome c and the consequent activation of caspase-9 and caspase-3, resulting in apoptosis of NSCLC cells. Abnormal expression of cell cycle regulators, such as Cyclin D1, CDK2 and p21, leads to cell cycle G1 arrest and ultimately promotes apoptosis. At the same time, the expression of MMP-2 and MMP-9 proteins was significantly down-regulated, which inhibited the migration and invasion of tumor cells. The ERK signaling pathway was also significantly inhibited in response to aspirin and celecoxib in combination and cell survival thus decreased. In addition, aspirin activates caspase-7 and caspase-12 via inhibiting the expression of GRP78 protein, further enhancing ER stress-induced apoptosis. All of the previous may account for the synergistic effects of celecoxib and aspirin on NSCLC cells.ERK, extracellular signal-regulated kinase; ER, endoplasmic reticulum.
